Organism: Homo sapiens
Source: UniProt family, subfamily

Members (14):
- BRSK1, BRSK2, HUNK, MARK1, MARK2, MARK3, MARK4, MELK, NUAK1, NUAK2, PRKAA1, PRKAA2, SIK2, SIK3

Category: SNF1